FtsJ homolog 1 (E. coli) (gene FTSJ1, UniProt A0JNB8, BMDBP01657)

Organism: Bos taurus
Type: enzyme
General function: Translation, ribosomal structure and biogenesis
Specific function: Methylates the 2'-O-ribose of nucleotides at positions 32 and 34 of the tRNA anticodon loop of substrate tRNAs.

Associated metabolites
trans-Aconitic acid